A KEGG ortholog group

## Reactions catalysed
* D-Glycerate + NAD+ <=> Hydroxypyruvate + NADH + H+ (R01388)
* D-Glycerate + NADP+ <=> Hydroxypyruvate + NADPH + H+ (R01392)

## Pathways
* Glycine, serine and threonine metabolism (map00260)
* Glyoxylate and dicarboxylate metabolism (map00630)
* Metabolic pathways (map01100)
* Biosynthesis of secondary metabolites (map01110)

## Functional classification
* Enzymes > 1. Oxidoreductases > 1.1  Acting on the CH-OH group of donors > 1.1.1  With NAD+ or NADP+ as acceptor > 1.1.1.81  this ortholog

Name of this ortholog: hydroxypyruvate reductase
KEGG ortholog K22982
EC: 1.1.1.81

## Cross-references
* COG: COG0111
* GO: 0016618

## References
* Yang C et al. Glycerate 2-kinase of Thermotoga maritima and genomic reconstruction of related metabolic pathways. J Bacteriol 190:1773-82 (2008) doi:10.1128/JB.01469-07
